Pathway: acetyl-CoA biosynthesis
Organism: Buchnera aphidicola subsp. Schizaphis graminum (strain Sg)

Class: Metabolic intermediate biosynthesis

Sub-pathway: acetyl-CoA from acetate
Step 1 of 2: Acetate kinase, gene ackA (BUsg_169), UniProt Q8K9W6, EC 2.7.2.1
  acetate + ATP = acetyl phosphate + ADP [RHEA:11352]
  Cofactors: Mg(2+), Mn(2+)
  Location: Cytoplasm
  Evidence for the pathway: by sequence model
Step 2 of 2: Phosphate acetyltransferase, gene pta (BUsg_170), UniProt Q8K9W5, EC 2.3.1.8
  acetyl-CoA + phosphate = acetyl phosphate + CoA [RHEA:19521]
  Location: Cytoplasm
  Function: Involved in acetate metabolism.
